# (Gal)1 (LRha)1 (Man)1
KEGG glycan G10176

[Properties]
Mass: 488.4
Composition: (Gal)1 (LRha)1 (Man)1

[Cross-references]
CCSD
GlyTouCan: G32717TH
JCGGDB: JCGG-STR015229
